Reaction: 5,10-Methylenetetrahydrofolyl-[Glu](2) + 3-methyl-2-oxobutanoate + H2O = THF-L-glutamate + 2-dehydropantoate
Not balanced or not checked.

The same reaction in each source database:
- SABIO-RK: 2-Dehydropantoate + Tetrahydrofolyl-[Glu](2) = H2O + alpha-Ketovaline + 5,10-Methylenetetrahydrofolyl-[Glu](2)

Names: 3-methyl-2-oxobutanoate hydroxymethyltransferase
EC numbers: 2.1.2.11 (3-methyl-2-oxobutanoate hydroxymethyltransferase)
Source identifiers: SABIO-RK 14647
MetaNetX MNXR172483
